# Bifunctional alpha-galactosidase/sucrose kinase AgaSK (gene AGASK, UniProt G4T4R7, HMDBP14441)

Organism: Mediterraneibacter gnavus
EC: 3.2.1.22, 2.7.-.-
Specific function: Bifunctional enzyme with alpha-galactosidase and sucrose kinase activities. Produces sucrose-6-phosphate directly from raffinose. Binds ATP. Phosphorylates sucrose specifically on the C6 position of glucose in the presence of ATP. Hydrolyzes melibiose, raffinose, stachyose and synthetic substrate p-nitrophenyl-alpha-D-galactopyranoside with high activity. Low activity against locust bean gum, guar gum and synthetic substrates xylose alpha-D-4-nitrophenol, glucose alpha-D-4-nitrophenol and o-nitrophenyl-alpha-D-galactopyranoside.
Domains: PRK (PF00485), Glyco_hydro_36C (PF16874), Glyco_hydro_36N (PF16875)

## Associated metabolites
Sucrose-6-phosphate

## Gene Ontology
Biological process: stachyose metabolic process; raffinose catabolic process; melibiose catabolic process; protein homotetramerization
Molecular function: nucleotidyltransferase activity; magnesium ion binding; carbohydrate kinase activity; alpha-galactosidase activity; raffinose alpha-galactosidase activity; ATP binding

## References
PMID 21931163